Lipoprotein biosynthesis (diacylglyceryl transfer) in Cutibacterium acnes (strain DSM 16379 / KPA171202) (Propionibacterium acnes)

Class: Protein modification

Member: Phosphatidylglycerol--prolipoprotein diacylglyceryl transferase, gene lgt (PPA1133), UniProt Q6A8N5, EC 2.5.1.145
  L-cysteinyl-[prolipoprotein] + a 1,2-diacyl-sn-glycero-3-phospho-(1'-sn-glycerol) = an S-1,2-diacyl-sn-glyceryl-L-cysteinyl-[prolipoprotein] + sn-glycerol 1-phosphate + H(+) [RHEA:56712]
  Location: Cell membrane; Multi-pass membrane protein
  Function: Catalyzes the transfer of the diacylglyceryl group from phosphatidylglycerol to the sulfhydryl group of the N-terminal cysteine of a prolipoprotein, the first step in the formation of mature lipoproteins.
  Evidence for the pathway: by sequence model
